A human gene variant entry

[Variations]
mutations; OmimVar: 604489

[Networks]
Bile acid biosynthesis (nt06022)

[Diseases]
Congenital bile acid synthesis defect (H00628)

This variant is AMACR deficiency.
KEGG variant 23600v2, Homo sapiens
Type: Loss of function
Gene: AMACR  alpha-methylacyl-CoA racemase

[References]
Ferdinandusse S et al. Mutations in the gene encoding peroxisomal alpha-methylacyl-CoA racemase cause adult-onset sensory motor neuropathy. Nat Genet 24:188-91 (2000) PMID:10655068
